MNXR116020: leucine-tRNA synthetase

Reaction: L-leucine (MNXM1106761) + ATP (MNXM3) + a tRNALeu (MNXM90880) = diphosphate (MNXM11) + AMP (MNXM728294) + an L-leucyl-[tRNALeu] (MNXM8390)
Not balanced or not checked.
Compounds:
- L-leucine (MNXM1106761; chebi:57427), C6H13NO2, charge 0, SMILES CC(C)C[C@H]([NH3+])C(=O)[O-]
- ATP (MNXM3; chebi:30616), C10H12N5O13P3, charge -4, SMILES NC1=NC=NC2=C1N=CN2[C@@H]1O[C@H](COP(=O)([O-])OP(=O)([O-])OP(=O)([O-])[O-])[C@@H](O)[C@H]1O
- a tRNALeu (MNXM90880; metacycM:LEU-tRNAs), C28H34N11O21P3*, charge -3, SMILES [*]OP(=O)([O-])OC[C@H]1O[C@@H](N2C=CC(N)=NC2=O)[C@H](O)[C@@H]1OP(=O)([O-])OC[C@H]1O[C@@H](N2C=CC(N)=NC2=O)[C@H](O)[C@@H]1OP(=O)([O-])OC[C@H]1O[C@@H](N2C=NC3=C(N)N=CN=C32)[C@H](O)[C@@H]1O
- diphosphate (MNXM11; chebi:33019), HO7P2, charge -3, SMILES [H]OP(=O)([O-])OP(=O)([O-])[O-]
- AMP (MNXM728294; chebi:456215), C10H12N5O7P, charge -2, SMILES NC1=NC=NC2=C1N=CN2[C@@H]1O[C@H](COP(=O)([O-])[O-])[C@@H](O)[C@H]1O
- an L-leucyl-[tRNALeu] (MNXM8390; metacycM:Charged-LEU-tRNAs), C34H46N12O22P3*, charge -2, SMILES [*]OP(=O)([O-])OC[C@H]1O[C@@H](N2C=CC(N)=NC2=O)[C@H](O)[C@@H]1OP(=O)([O-])OC[C@H]1O[C@@H](N2C=CC(N)=NC2=O)[C@H](O)[C@@H]1OP(=O)([O-])OC[C@H]1O[C@@H](N2C=NC3=C(N)N=CN=C32)[C@H](OC(=O)[C@@H]([NH3+])CC(C)C)[C@@H]1O
EC numbers: 6.1.1.4 (leucine--tRNA ligase)

The same reaction in each source database:
- MetaCyc LEUCINE--TRNA-LIGASE-RXN: a tRNALeu + L-leucine + ATP => an L-leucyl-[tRNALeu] + diphosphate + AMP
- ModelSEED rxn20029 (leucine-tRNA synthetase; L-leucine:tRNALeu ligase (AMP-forming); LEUCINE--TRNA-LIGASE-RXN.c; leucine translase; leucine-tRNA ligase; leucyl-tRNA synthetase; leucyl-transfer RNA synthetase; leucyl-transfer ribonucleate synthetase; leucyl-transfer ribonucleic acid synthetase): ATP + L-Leucine + LEU-tRNAs = PPi + AMP + H+ + Charged-LEU-tRNAs
- ModelSEED rxn38165 (LEUCINE--TRNA-LIGASE-RXN.d; L-leucine:tRNALeu ligase (AMP-forming); leucine translase; leucine-tRNA ligase; leucine-tRNA synthetase; leucyl-tRNA synthetase; leucyl-transfer RNA synthetase; leucyl-transfer ribonucleate synthetase; leucyl-transfer ribonucleic acid synthetase): ATP + L-Leucine + LEU-tRNAs = PPi + AMP + H+ + Charged-LEU-tRNAs
